Reaction: N-Acetyl-p-toluidine (MNXM1099772) + CoA (MNXM727276) = acetyl-CoA (MNXM1104266) + 4-aminotoluene (MNXM66255)
Not balanced or not checked.
Compounds:
- N-Acetyl-p-toluidine (MNXM1099772; sabiorkM:30266)
- CoA (MNXM727276; chebi:57287), C21H32N7O16P3S, charge -4, SMILES CC(C)(COP(=O)([O-])OP(=O)([O-])OC[C@H]1O[C@@H](N2C=NC3=C2N=CN=C3N)[C@H](O)[C@@H]1OP(=O)([O-])[O-])[C@@H](O)C(=O)NCCC(=O)NCCS
- acetyl-CoA (MNXM1104266; chebi:57288), C23H34N7O17P3S, charge -4, SMILES CC(=O)SCCNC(=O)CCNC(=O)[C@H](O)C(C)(C)COP(=O)([O-])OP(=O)([O-])OC[C@H]1O[C@@H](N2C=NC3=C2N=CN=C3N)[C@H](O)[C@@H]1OP(=O)([O-])[O-]
- 4-aminotoluene (MNXM66255; chebi:37825), C7H9N, charge 0, SMILES CC1=CC=C(N)C=C1

The same reaction in each source database:
- SABIO-RK: Acetyl-CoA + p-Toluidine = Coenzyme A + N-Acetyl-p-toluidine

Names: N-hydroxyarylamine O-acetyltransferase
EC numbers: 2.3.1.118 (N-hydroxyarylamine O-acetyltransferase)
Source identifiers: SABIO-RK 14459
MetaNetX MNXR172322
